GNB5: pathway-derived functional interactions
Reactome functional interaction network. Organism: Homo sapiens.

GNB5 acts on [activation, catalysis] GNAT1.
GNB5 acts on [activation] GNAT2, PDE6A, PDE6B, PDE6C, PDE6G, PDE6H, PLCB2.
GNB5 acts on [catalysis] GRK2, GRK3.
GNB5 is acted on by [activation] PRKACA.
GNB5 is acted on by [catalysis] GRK5, PRKCA, PRKCQ.
GNB5 is functionally linked, without direction, to [same complex, shared input] CCT2, CCT3, CCT4, CCT5, CCT6A, CCT7, CCT8, PDCL, PIK3R5, RGS7, RGS9, TCP1.
GNB5 is functionally linked, without direction, to [same complex] GNA11, GNA14, GNA15, GNAQ, GNG10, GNG11, GNG2, GNG3, GNG4, GNG7, GNG8, GNGT2, PTGER1, RGS9BP.
GNB5 is functionally linked, without direction, to [shared input] NHERF1.
GNB5 is inhibited by (-) [inhibition, same complex, shared input] TBXA2R.